PD-1/PD-L1 inhibitors for advanced or metastatic cervical cancer: From bench to bed
PD-1/PD-L1 inhibitors for advanced or metastatic cervical cancer: From bench to bed. Weijia Huang, et al. Front Oncol. 2022;12:849352. PMC9614140, F1

Mechanisms of PD-1/PD-L1 in the tumor microenvironment. Besides the first and second activation pathway between tumor cell and T cell, the T cell would be anergy when the PD-L1 combines with PD-1. While the T cell could be reactivated whether a PD-1 antibody or PD-L1 antibody combines with the receptor on T cell or tumor cell, respectively. The PD-1 antibody is referred to pembrolizumab, nivolumab, toripalimab, camrelizumab, et al., and the PD-L1 antibody is referred to atezolizumab, durvalumab, et al. TCR, T cell receptor; MHC, major histocompatibility complex; PD-1, programmed death receptor-1; PD-L1, programmed death ligand-1; Ab, antibody.
